Caption: Gene expression levels and changes were calculated (see ) for selected metabolism-related marker gene families associated to respiration (A) substrate consumption or byproduct production (B) and glycolysis and TCA cycle (C). Normalized gene expression levels (mRNA-RPKM/DNA-RPKM) for each Bin-genome under the three operational conditions is described by the size of circle, while gene expression dynamics (mRNA-RPKM/mRNA-RPKM) is described by the circle color of SP (expression fold-change from MFC to SP) and the circle color of OC (expression fold-change from SP to OC). Important gene sets for the metabolic pathway analyses within the community are indicated by yellow rectangles highlighting the circles. Bars indicate partial pathways of a given KEGG module or no existence of the KEGG orthology/module, and the elements of the incompleteness are described below the bar. Red rectangles indicate potential metabolism switches after stimuli addition.
Paper: Microbial metabolic networks in a complex electrogenic biofilm recovered from a stimulus-induced metatranscriptomics approach. Shun’ichi Ishii, et al. Sci Rep. 2015;5:14840. PMC4595844, F4
Pathway figure: Microbial metabolic networks in a complex electrogenic biofilm recovered from a stimulus-induced metatranscriptomics approach
